# Protein tweety homolog 2 (gene TTYH2, UniProt Q9BSA4, HMDBP08229, locus 17q25.1); also called hTTY2

Organism: Homo sapiens
Location: Cell membrane; Multi-pass membrane protein
General function: Involved in chloride channel activity
Specific function: Probable large-conductance Ca(2+)-activated chloride channel. May play a role in Ca(2+) signal transduction. May be involved in cell proliferation and cell aggregation
Domains: Tweety (PF04906)

## Associated metabolites
Chloride ion

## References
PMID 14702039, PMID 15489334, PMID 17081983, PMID 16625196, PMID 17974005, PMID 15010458, PMID 11597145, PMID 17569141